Reaction: D-Glyceraldehyde 3-phosphate + Methylacetylphosphonate + DXP synthase <-> Enzyme-ligand complex (SABIO-RK)

Escherichia coli: 1-deoxy-D-xylulose-5-phosphate synthase (EC 2.2.1.7), dxs (P77488). Source: 1-Deoxy-D-xylulose 5-phosphate synthase catalyzes a novel random sequential mechanism (PMID 21878632).
  D-Glyceraldehyde 3-phosphate + Methylacetylphosphonate + DXP synthase => Enzyme-ligand complex
  Methylacetylphosphonate + DXP synthase + D-Glyceraldehyde 3-phosphate => Enzyme-ligand complex